hsa-miR-543
Homo sapiens, DIANA-TarBase

Experimentally supported targets (82):
- ACSL3 (acyl-CoA synthetase long chain family member 3)
- ADAM22 (ADAM metallopeptidase domain 22)
- AGPAT3 (1-acylglycerol-3-phosphate O-acyltransferase 3)
- ANKRD13C (ankyrin repeat domain 13C)
- ARB2A (ARB2 cotranscriptional regulator A)
- ARCN1 (archain 1 coat protein complex I subunit delta)
- ARHGAP29 (Rho GTPase activating protein 29)
- ARL6IP1 (ARL6 interacting reticulophagy regulator 1)
- BNIP3 (BCL2 interacting protein 3)
- BRWD1 (bromodomain and WD repeat domain containing 1)
- BTBD3 (BTB domain containing 3)
- CCN2 (cellular communication network factor 2)
- CDH11 (cadherin 11)
- CELF1 (CUGBP Elav-like family member 1)
- CFL1 (cofilin 1)
- CHD2 (chromodomain helicase DNA binding protein 2)
- COL12A1 (collagen type XII alpha 1 chain)
- COPS2 (COP9 signalosome subunit 2)
- CSTF2T (cleavage stimulation factor subunit 2 tau variant)
- CTDSP1 (CTD small phosphatase 1)
- CUL4B (cullin 4B)
- DHX33 (DEAH-box helicase 33)
- DNAJC5 (DnaJ heat shock protein family (Hsp40) member C5)
- DYNC1LI2 (dynein cytoplasmic 1 light intermediate chain 2)
- EGLN1 (egl-9 family hypoxia inducible factor 1)
- EIF2AK3 (eukaryotic translation initiation factor 2 alpha kinase 3)
- EIF5B (eukaryotic translation initiation factor 5B)
- EML5 (EMAP like 5)
- ERO1A (endoplasmic reticulum oxidoreductase 1 alpha)
- FNDC3B (fibronectin type III domain containing 3B)
- FOS (Fos proto-oncogene, AP-1 transcription factor subunit)
- FOXP1 (forkhead box P1)
- GFPT1 (glutamine--fructose-6-phosphate transaminase 1)
- GNAQ (G protein subunit alpha q)
- HAS2 (hyaluronan synthase 2)
- HERPUD1 (homocysteine inducible ER protein with ubiquitin like domain 1)
- HMGN4 (high mobility group nucleosomal binding domain 4)
- IDS (iduronate 2-sulfatase)
- IRGQ (immunity related GTPase Q)
- ITFG1 (integrin alpha FG-GAP repeat containing 1)
- ITGA2 (integrin subunit alpha 2)
- KCTD12 (potassium channel tetramerization domain containing 12)
- KIF5C (kinesin family member 5C)
- LRRC58 (leucine rich repeat containing 58)
- MAP1B (microtubule associated protein 1B)
- MCF2L2 (MCF.2 cell line derived transforming sequence-like 2)
- MED10 (mediator complex subunit 10)
- MIEF1 (mitochondrial elongation factor 1)
- MTHFD1L (methylenetetrahydrofolate dehydrogenase (NADP+ dependent) 1 like)
- NAP1L1 (nucleosome assembly protein 1 like 1)
- NAV1 (neuron navigator 1)
- NF1 (neurofibromin 1)
- NUMB (NUMB endocytic adaptor protein)
- PARM1 (prostate androgen-regulated mucin-like protein 1)
- PGAP1 (post-GPI attachment to proteins inositol deacylase 1)
- PTEN (phosphatase and tensin homolog)
- RAB23 (RAB23, member RAS oncogene family)
- RBMS1 (RNA binding motif single stranded interacting protein 1)
- REV3L (REV3 like, DNA directed polymerase zeta catalytic subunit)
- RPA2 (replication protein A2)
- RPL22L1 (ribosomal protein L22 like 1)
- RPLP1 (ribosomal protein lateral stalk subunit P1)
- SAMD4A (sterile alpha motif domain containing 4A)
- SERPINE2 (serpin family E member 2)
- SHE (Src homology 2 domain containing E)
- SLC20A1 (solute carrier family 20 member 1)
- SMARCA5 (SNF2 related chromatin remodeling ATPase 5)
- SMCHD1 (structural maintenance of chromosomes flexible hinge domain containing 1)
- SNAP23 (synaptosome associated protein 23)
- SRGN (serglycin)
- SRP54 (signal recognition particle 54)
- STX7 (syntaxin 7)
- TIPARP (TCDD inducible poly(ADP-ribose) polymerase)
- TMEM33 (transmembrane protein 33)
- TNRC6A (trinucleotide repeat containing adaptor 6A)
- TNS3 (tensin 3)
- YPEL5 (yippee like 5)
- ZBTB1 (zinc finger and BTB domain containing 1)
- ZFP36L2 (ZFP36 like 2 zinc finger CCCH-type)
- ZFYVE16 (zinc finger FYVE-type containing 16)
- ZNF281 (zinc finger protein 281)
- ZNF782 (zinc finger protein 782)
